Fatty acid biosynthesis in Lactiplantibacillus plantarum (strain ATCC BAA-793 / NCIMB 8826 / WCFS1) (Lactobacillus plantarum)

Class: Lipid metabolism

Member: Beta-ketoacyl-[acyl-carrier-protein] synthase III 1, gene fabH1 (lp_0588), UniProt Q88YZ4, EC 2.3.1.180
  malonyl-[ACP] + acetyl-CoA + H(+) = 3-oxobutanoyl-[ACP] + CO2 + CoA [RHEA:12080]
  Location: Cytoplasm
  Function: Catalyzes the condensation reaction of fatty acid synthesis by the addition to an acyl acceptor of two carbons from malonyl-ACP. Catalyzes the first condensation reaction which initiates fatty acid synthesis and may therefore play a role in governing the total rate of fatty acid production. Possesses both acetoacetyl-ACP synthase and acetyl transacylase activities. Its substrate specificity determines the biosynthesis of branched-chain and/or straight-chain of fatty acids.
  Evidence for the pathway: by sequence model
Member: Beta-ketoacyl-[acyl-carrier-protein] synthase III 2, gene fabH2 (lp_1671), UniProt Q88WG8, EC 2.3.1.180
  malonyl-[ACP] + acetyl-CoA + H(+) = 3-oxobutanoyl-[ACP] + CO2 + CoA [RHEA:12080]
  Location: Cytoplasm
  Evidence for the pathway: by sequence model
